Organism: Escherichia coli K-12
Assembly: Heteropentamer

Components:
ycjO (Maltose transport system permease protein YcjO, UniProt P0AFR7), 1 copy
ycjN (Probable maltose-binding protein YcjN, UniProt P76042), 1 copy
ycjV (Maltose import ATP-binding protein YcjV, UniProt P77481), 2 copies
ycjP (Maltose transport system permease protein YcjP, UniProt P77716), 1 copy

EC: 3.6.3
Evidence: biological system reconstruction evidence based on inference from background scientific knowledge used in manual assertion (ECO:0005547)
References: PMID 18634750

Complex: YcjNOP ABC transporter complex
Complex Portal accession: CPX-4389
Also called: YcjNOP complex

Putative sugar transporter. Member of the ATP-binding cassette (ABC) superfamily of transporters, prokaryote-type (PK-type) subfamily.

Properties: ATP-binding cassette (ABC) transporters are integral membrane proteins that actively transport molecules across the lipid membrane against a concentration gradient, using the energy derived from the hydrolysis of ATP. ABC transporters are composed of two transmembrane domains (TMDs) which are the integral membrane proteins and two nucleotide binding domain (NBDs) proteins associated with the TMDs on one side of the membrane. The TMDs form the transport channel and consist of several membrane-spanning alpha-helices. The NBDs bind and hydrolyse ATP. ATP binding induces conformational changes in the NBDs, forcing them into closer contact and forming the characteristic nucleotide sandwich dimer. This then causes a conformational change in the TMDs which results in the opening of the transport channel. The PK-type ABC transporters are importers that require additional periplasmic binding proteins to recruit substrates from the extracellular space and deliver them to the core transporter. Typically each component in PK-type ABC transporters is a separate protein, arising from an individual gene in an operon coding for the complete transporter.

Gene Ontology: ATPase-coupled transmembrane transporter activity (GO:0042626); transmembrane transport (GO:0055085); ATP binding (GO:0005524); ATPase activity (GO:0016887); ATP-binding cassette (ABC) transporter complex, substrate-binding subunit-containing (GO:0055052); membrane (GO:0016020)